RBMS1 (RNA binding motif, single stranded interacting protein 1)
Signalling relations curated in SPIKE. Organism: Homo sapiens.

- Interacts with: GAS7 (IP) [PMID 16713569]